4-(5-benzo(1,3)dioxol-5-yl-4-pyridin-2-yl-1H-imidazol-2-yl)benzamide (part 13 of 119)
Homo sapiens, Comparative Toxicogenomics Database, MeSH C459179

- [NOG protein co-treated with entinostat co-treated with dorsomorphin co-treated with 4-(5-benzo(1,3)dioxol-5-yl-4-pyridin-2-yl-1H-imidazol-2-yl)benzamide] results in decreased expression of C8ORF76 mRNA (PMID 27188386)
- [NOG protein co-treated with Phenylmercuric Acetate co-treated with dorsomorphin co-treated with 4-(5-benzo(1,3)dioxol-5-yl-4-pyridin-2-yl-1H-imidazol-2-yl)benzamide] results in decreased expression of C8ORF76 mRNA (PMID 27188386)
- [NOG protein co-treated with trichostatin A co-treated with dorsomorphin co-treated with 4-(5-benzo(1,3)dioxol-5-yl-4-pyridin-2-yl-1H-imidazol-2-yl)benzamide] results in decreased expression of C8ORF76 mRNA (PMID 27188386)
- [NOG protein co-treated with Phenylmercuric Acetate co-treated with dorsomorphin co-treated with 4-(5-benzo(1,3)dioxol-5-yl-4-pyridin-2-yl-1H-imidazol-2-yl)benzamide] results in decreased expression of C8ORF88 mRNA (PMID 27188386)
- [NOG protein co-treated with Phenylmercuric Acetate co-treated with dorsomorphin co-treated with 4-(5-benzo(1,3)dioxol-5-yl-4-pyridin-2-yl-1H-imidazol-2-yl)benzamide] results in decreased expression of C9ORF40 mRNA (PMID 27188386)
- [NOG protein co-treated with entinostat co-treated with dorsomorphin co-treated with 4-(5-benzo(1,3)dioxol-5-yl-4-pyridin-2-yl-1H-imidazol-2-yl)benzamide] results in decreased expression of C9ORF72 mRNA (PMID 27188386)
- [NOG protein co-treated with Panobinostat co-treated with dorsomorphin co-treated with 4-(5-benzo(1,3)dioxol-5-yl-4-pyridin-2-yl-1H-imidazol-2-yl)benzamide] results in decreased expression of C9ORF72 mRNA (PMID 27188386)
- [NOG protein co-treated with p-Chloromercuribenzoic Acid co-treated with dorsomorphin co-treated with 4-(5-benzo(1,3)dioxol-5-yl-4-pyridin-2-yl-1H-imidazol-2-yl)benzamide] results in decreased expression of C9ORF72 mRNA (PMID 27188386)
- [NOG protein co-treated with trichostatin A co-treated with dorsomorphin co-treated with 4-(5-benzo(1,3)dioxol-5-yl-4-pyridin-2-yl-1H-imidazol-2-yl)benzamide] results in decreased expression of C9ORF72 mRNA (PMID 27188386)
- [NOG protein co-treated with Valproic Acid co-treated with dorsomorphin co-treated with 4-(5-benzo(1,3)dioxol-5-yl-4-pyridin-2-yl-1H-imidazol-2-yl)benzamide] results in decreased expression of C9ORF72 mRNA (PMID 27188386)
- [NOG protein co-treated with Vorinostat co-treated with dorsomorphin co-treated with 4-(5-benzo(1,3)dioxol-5-yl-4-pyridin-2-yl-1H-imidazol-2-yl)benzamide] results in increased expression of C9ORF85 mRNA (PMID 27188386)
- [NOG protein co-treated with Phenylmercuric Acetate co-treated with dorsomorphin co-treated with 4-(5-benzo(1,3)dioxol-5-yl-4-pyridin-2-yl-1H-imidazol-2-yl)benzamide] results in increased expression of CA10 mRNA (PMID 27188386)
- [NOG protein co-treated with Vorinostat co-treated with dorsomorphin co-treated with 4-(5-benzo(1,3)dioxol-5-yl-4-pyridin-2-yl-1H-imidazol-2-yl)benzamide] results in increased expression of CA10 mRNA (PMID 27188386)
- [NOG protein co-treated with Valproic Acid co-treated with dorsomorphin co-treated with 4-(5-benzo(1,3)dioxol-5-yl-4-pyridin-2-yl-1H-imidazol-2-yl)benzamide] results in decreased expression of CA11 mRNA (PMID 27188386)
- [NOG protein co-treated with entinostat co-treated with dorsomorphin co-treated with 4-(5-benzo(1,3)dioxol-5-yl-4-pyridin-2-yl-1H-imidazol-2-yl)benzamide] results in increased expression of CA12 mRNA (PMID 27188386)
- [NOG protein co-treated with Panobinostat co-treated with dorsomorphin co-treated with 4-(5-benzo(1,3)dioxol-5-yl-4-pyridin-2-yl-1H-imidazol-2-yl)benzamide] results in increased expression of CA12 mRNA (PMID 27188386)
- [NOG protein co-treated with Valproic Acid co-treated with dorsomorphin co-treated with 4-(5-benzo(1,3)dioxol-5-yl-4-pyridin-2-yl-1H-imidazol-2-yl)benzamide] results in increased expression of CA12 mRNA (PMID 27188386)
- [NOG protein co-treated with entinostat co-treated with dorsomorphin co-treated with 4-(5-benzo(1,3)dioxol-5-yl-4-pyridin-2-yl-1H-imidazol-2-yl)benzamide] results in increased expression of CA13 mRNA (PMID 27188386)
- [NOG protein co-treated with mercuric bromide co-treated with dorsomorphin co-treated with 4-(5-benzo(1,3)dioxol-5-yl-4-pyridin-2-yl-1H-imidazol-2-yl)benzamide] results in increased expression of CA13 mRNA (PMID 27188386)
- [NOG protein co-treated with Panobinostat co-treated with dorsomorphin co-treated with 4-(5-benzo(1,3)dioxol-5-yl-4-pyridin-2-yl-1H-imidazol-2-yl)benzamide] results in increased expression of CA13 mRNA (PMID 27188386)
- [NOG protein co-treated with p-Chloromercuribenzoic Acid co-treated with dorsomorphin co-treated with 4-(5-benzo(1,3)dioxol-5-yl-4-pyridin-2-yl-1H-imidazol-2-yl)benzamide] results in increased expression of CA13 mRNA (PMID 27188386)
- [NOG protein co-treated with Phenylmercuric Acetate co-treated with dorsomorphin co-treated with 4-(5-benzo(1,3)dioxol-5-yl-4-pyridin-2-yl-1H-imidazol-2-yl)benzamide] results in increased expression of CA13 mRNA (PMID 27188386)
- [NOG protein co-treated with Valproic Acid co-treated with dorsomorphin co-treated with 4-(5-benzo(1,3)dioxol-5-yl-4-pyridin-2-yl-1H-imidazol-2-yl)benzamide] results in increased expression of CA13 mRNA (PMID 27188386)
- [NOG protein co-treated with Valproic Acid co-treated with dorsomorphin co-treated with 4-(5-benzo(1,3)dioxol-5-yl-4-pyridin-2-yl-1H-imidazol-2-yl)benzamide] results in decreased expression of CA14 mRNA (PMID 27188386)
- [NOG protein co-treated with trichostatin A co-treated with dorsomorphin co-treated with 4-(5-benzo(1,3)dioxol-5-yl-4-pyridin-2-yl-1H-imidazol-2-yl)benzamide] results in increased expression of CA3 mRNA (PMID 27188386)
- [NOG protein co-treated with Valproic Acid co-treated with dorsomorphin co-treated with 4-(5-benzo(1,3)dioxol-5-yl-4-pyridin-2-yl-1H-imidazol-2-yl)benzamide] results in increased expression of CA3 mRNA (PMID 27188386)
- [NOG protein co-treated with Vorinostat co-treated with dorsomorphin co-treated with 4-(5-benzo(1,3)dioxol-5-yl-4-pyridin-2-yl-1H-imidazol-2-yl)benzamide] results in increased expression of CA3 mRNA (PMID 27188386)
- [NOG protein co-treated with mercuric bromide co-treated with dorsomorphin co-treated with 4-(5-benzo(1,3)dioxol-5-yl-4-pyridin-2-yl-1H-imidazol-2-yl)benzamide] results in decreased expression of CA4 mRNA (PMID 27188386)
- [NOG protein co-treated with Panobinostat co-treated with dorsomorphin co-treated with 4-(5-benzo(1,3)dioxol-5-yl-4-pyridin-2-yl-1H-imidazol-2-yl)benzamide] results in decreased expression of CA4 mRNA (PMID 27188386)
- [NOG protein co-treated with Phenylmercuric Acetate co-treated with dorsomorphin co-treated with 4-(5-benzo(1,3)dioxol-5-yl-4-pyridin-2-yl-1H-imidazol-2-yl)benzamide] results in decreased expression of CA4 mRNA (PMID 27188386)
- [NOG protein co-treated with trichostatin A co-treated with dorsomorphin co-treated with 4-(5-benzo(1,3)dioxol-5-yl-4-pyridin-2-yl-1H-imidazol-2-yl)benzamide] results in decreased expression of CA4 mRNA (PMID 27188386)
- [NOG protein co-treated with Valproic Acid co-treated with dorsomorphin co-treated with 4-(5-benzo(1,3)dioxol-5-yl-4-pyridin-2-yl-1H-imidazol-2-yl)benzamide] results in decreased expression of CA4 mRNA (PMID 27188386)
- [NOG protein co-treated with Vorinostat co-treated with dorsomorphin co-treated with 4-(5-benzo(1,3)dioxol-5-yl-4-pyridin-2-yl-1H-imidazol-2-yl)benzamide] results in decreased expression of CA4 mRNA (PMID 27188386)
- [NOG protein co-treated with Panobinostat co-treated with dorsomorphin co-treated with 4-(5-benzo(1,3)dioxol-5-yl-4-pyridin-2-yl-1H-imidazol-2-yl)benzamide] results in increased expression of CA8 mRNA (PMID 27188386)
- [NOG protein co-treated with Phenylmercuric Acetate co-treated with dorsomorphin co-treated with 4-(5-benzo(1,3)dioxol-5-yl-4-pyridin-2-yl-1H-imidazol-2-yl)benzamide] results in increased expression of CA8 mRNA (PMID 27188386)
- [NOG protein co-treated with Valproic Acid co-treated with dorsomorphin co-treated with 4-(5-benzo(1,3)dioxol-5-yl-4-pyridin-2-yl-1H-imidazol-2-yl)benzamide] results in increased expression of CA8 mRNA (PMID 27188386)
- [NOG protein co-treated with mercuric bromide co-treated with dorsomorphin co-treated with 4-(5-benzo(1,3)dioxol-5-yl-4-pyridin-2-yl-1H-imidazol-2-yl)benzamide] results in increased expression of CAB39L mRNA (PMID 27188386)
- [NOG protein co-treated with Phenylmercuric Acetate co-treated with dorsomorphin co-treated with 4-(5-benzo(1,3)dioxol-5-yl-4-pyridin-2-yl-1H-imidazol-2-yl)benzamide] results in increased expression of CAB39L mRNA (PMID 27188386)
- [NOG protein co-treated with Valproic Acid co-treated with dorsomorphin co-treated with 4-(5-benzo(1,3)dioxol-5-yl-4-pyridin-2-yl-1H-imidazol-2-yl)benzamide] results in increased expression of CAB39L mRNA (PMID 27188386)
- [NOG protein co-treated with Valproic Acid co-treated with dorsomorphin co-treated with 4-(5-benzo(1,3)dioxol-5-yl-4-pyridin-2-yl-1H-imidazol-2-yl)benzamide] results in decreased expression of CABS1 mRNA (PMID 27188386)
- [NOG protein co-treated with Vorinostat co-treated with dorsomorphin co-treated with 4-(5-benzo(1,3)dioxol-5-yl-4-pyridin-2-yl-1H-imidazol-2-yl)benzamide] results in increased expression of CABS1 mRNA (PMID 27188386)
- [NOG protein co-treated with p-Chloromercuribenzoic Acid co-treated with dorsomorphin co-treated with 4-(5-benzo(1,3)dioxol-5-yl-4-pyridin-2-yl-1H-imidazol-2-yl)benzamide] results in increased expression of CABYR mRNA (PMID 27188386)
- [NOG protein co-treated with Phenylmercuric Acetate co-treated with dorsomorphin co-treated with 4-(5-benzo(1,3)dioxol-5-yl-4-pyridin-2-yl-1H-imidazol-2-yl)benzamide] results in increased expression of CABYR mRNA (PMID 27188386)
- [NOG protein co-treated with mercuric bromide co-treated with dorsomorphin co-treated with 4-(5-benzo(1,3)dioxol-5-yl-4-pyridin-2-yl-1H-imidazol-2-yl)benzamide] results in decreased expression of CACHD1 mRNA (PMID 27188386)
- [NOG protein co-treated with trichostatin A co-treated with dorsomorphin co-treated with 4-(5-benzo(1,3)dioxol-5-yl-4-pyridin-2-yl-1H-imidazol-2-yl)benzamide] results in decreased expression of CACHD1 mRNA (PMID 27188386)
- [NOG protein co-treated with Valproic Acid co-treated with dorsomorphin co-treated with 4-(5-benzo(1,3)dioxol-5-yl-4-pyridin-2-yl-1H-imidazol-2-yl)benzamide] results in decreased expression of CACHD1 mRNA (PMID 27188386)
- [NOG protein co-treated with Phenylmercuric Acetate co-treated with dorsomorphin co-treated with 4-(5-benzo(1,3)dioxol-5-yl-4-pyridin-2-yl-1H-imidazol-2-yl)benzamide] results in decreased expression of CACNA1A mRNA (PMID 27188386)
- [NOG protein co-treated with Vorinostat co-treated with dorsomorphin co-treated with 4-(5-benzo(1,3)dioxol-5-yl-4-pyridin-2-yl-1H-imidazol-2-yl)benzamide] results in increased expression of CACNA1A mRNA (PMID 27188386)
- [NOG protein co-treated with Phenylmercuric Acetate co-treated with dorsomorphin co-treated with 4-(5-benzo(1,3)dioxol-5-yl-4-pyridin-2-yl-1H-imidazol-2-yl)benzamide] results in decreased expression of CACNA1B mRNA (PMID 27188386)
- [NOG protein co-treated with Valproic Acid co-treated with dorsomorphin co-treated with 4-(5-benzo(1,3)dioxol-5-yl-4-pyridin-2-yl-1H-imidazol-2-yl)benzamide] results in increased expression of CACNA1B mRNA (PMID 27188386)
- [NOG protein co-treated with Valproic Acid co-treated with dorsomorphin co-treated with 4-(5-benzo(1,3)dioxol-5-yl-4-pyridin-2-yl-1H-imidazol-2-yl)benzamide] results in increased expression of CACNA1G mRNA (PMID 27188386)
- [NOG protein co-treated with entinostat co-treated with dorsomorphin co-treated with 4-(5-benzo(1,3)dioxol-5-yl-4-pyridin-2-yl-1H-imidazol-2-yl)benzamide] results in increased expression of CACNA2D1 mRNA (PMID 27188386)
- [NOG protein co-treated with Panobinostat co-treated with dorsomorphin co-treated with 4-(5-benzo(1,3)dioxol-5-yl-4-pyridin-2-yl-1H-imidazol-2-yl)benzamide] results in increased expression of CACNA2D1 mRNA (PMID 27188386)
- [NOG protein co-treated with Phenylmercuric Acetate co-treated with dorsomorphin co-treated with 4-(5-benzo(1,3)dioxol-5-yl-4-pyridin-2-yl-1H-imidazol-2-yl)benzamide] results in increased expression of CACNA2D1 mRNA (PMID 27188386)
- [NOG protein co-treated with trichostatin A co-treated with dorsomorphin co-treated with 4-(5-benzo(1,3)dioxol-5-yl-4-pyridin-2-yl-1H-imidazol-2-yl)benzamide] results in increased expression of CACNA2D1 mRNA (PMID 27188386)
- [NOG protein co-treated with Valproic Acid co-treated with dorsomorphin co-treated with 4-(5-benzo(1,3)dioxol-5-yl-4-pyridin-2-yl-1H-imidazol-2-yl)benzamide] results in increased expression of CACNA2D1 mRNA (PMID 27188386)
- [NOG protein co-treated with Vorinostat co-treated with dorsomorphin co-treated with 4-(5-benzo(1,3)dioxol-5-yl-4-pyridin-2-yl-1H-imidazol-2-yl)benzamide] results in increased expression of CACNA2D1 mRNA (PMID 27188386)
- [NOG protein co-treated with Phenylmercuric Acetate co-treated with dorsomorphin co-treated with 4-(5-benzo(1,3)dioxol-5-yl-4-pyridin-2-yl-1H-imidazol-2-yl)benzamide] results in decreased expression of CACNA2D2 mRNA (PMID 27188386)
- [NOG protein co-treated with Valproic Acid co-treated with dorsomorphin co-treated with 4-(5-benzo(1,3)dioxol-5-yl-4-pyridin-2-yl-1H-imidazol-2-yl)benzamide] results in increased expression of CACNA2D3 mRNA (PMID 27188386)
- [NOG protein co-treated with trichostatin A co-treated with dorsomorphin co-treated with 4-(5-benzo(1,3)dioxol-5-yl-4-pyridin-2-yl-1H-imidazol-2-yl)benzamide] results in decreased expression of CACNA2D4 mRNA (PMID 27188386)
- [NOG protein co-treated with Valproic Acid co-treated with dorsomorphin co-treated with 4-(5-benzo(1,3)dioxol-5-yl-4-pyridin-2-yl-1H-imidazol-2-yl)benzamide] results in decreased expression of CACNA2D4 mRNA (PMID 27188386)
- [NOG protein co-treated with entinostat co-treated with dorsomorphin co-treated with 4-(5-benzo(1,3)dioxol-5-yl-4-pyridin-2-yl-1H-imidazol-2-yl)benzamide] results in decreased expression of CACNB2 mRNA (PMID 27188386)
- [NOG protein co-treated with mercuric bromide co-treated with dorsomorphin co-treated with 4-(5-benzo(1,3)dioxol-5-yl-4-pyridin-2-yl-1H-imidazol-2-yl)benzamide] results in decreased expression of CACNB2 mRNA (PMID 27188386)
- [NOG protein co-treated with Panobinostat co-treated with dorsomorphin co-treated with 4-(5-benzo(1,3)dioxol-5-yl-4-pyridin-2-yl-1H-imidazol-2-yl)benzamide] results in decreased expression of CACNB2 mRNA (PMID 27188386)
- [NOG protein co-treated with p-Chloromercuribenzoic Acid co-treated with dorsomorphin co-treated with 4-(5-benzo(1,3)dioxol-5-yl-4-pyridin-2-yl-1H-imidazol-2-yl)benzamide] results in decreased expression of CACNB2 mRNA (PMID 27188386)
- [NOG protein co-treated with Phenylmercuric Acetate co-treated with dorsomorphin co-treated with 4-(5-benzo(1,3)dioxol-5-yl-4-pyridin-2-yl-1H-imidazol-2-yl)benzamide] results in decreased expression of CACNB2 mRNA (PMID 27188386)
- [LDN 193189 co-treated with 4-(5-benzo(1,3)dioxol-5-yl-4-pyridin-2-yl-1H-imidazol-2-yl)benzamide co-treated with FGF2 protein] results in decreased expression of CACYBP protein (PMID 37664457)
- [LDN 193189 co-treated with 4-(5-benzo(1,3)dioxol-5-yl-4-pyridin-2-yl-1H-imidazol-2-yl)benzamide co-treated with FGF2 protein] results in decreased expression of CAD protein (PMID 37664457)
- [LDN 193189 co-treated with 4-(5-benzo(1,3)dioxol-5-yl-4-pyridin-2-yl-1H-imidazol-2-yl)benzamide co-treated with FGF2 protein] results in increased expression of CADM1 protein (PMID 37664457)
- [NOG protein co-treated with mercuric bromide co-treated with dorsomorphin co-treated with 4-(5-benzo(1,3)dioxol-5-yl-4-pyridin-2-yl-1H-imidazol-2-yl)benzamide] results in increased expression of CADM2 mRNA (PMID 27188386)
- [NOG protein co-treated with Phenylmercuric Acetate co-treated with dorsomorphin co-treated with 4-(5-benzo(1,3)dioxol-5-yl-4-pyridin-2-yl-1H-imidazol-2-yl)benzamide] results in increased expression of CADM2 mRNA (PMID 27188386)
- [NOG protein co-treated with Valproic Acid co-treated with dorsomorphin co-treated with 4-(5-benzo(1,3)dioxol-5-yl-4-pyridin-2-yl-1H-imidazol-2-yl)benzamide] results in increased expression of CADM2 mRNA (PMID 27188386)
- [NOG protein co-treated with Vorinostat co-treated with dorsomorphin co-treated with 4-(5-benzo(1,3)dioxol-5-yl-4-pyridin-2-yl-1H-imidazol-2-yl)benzamide] results in increased expression of CADM2 mRNA (PMID 27188386)
- [NOG protein co-treated with entinostat co-treated with dorsomorphin co-treated with 4-(5-benzo(1,3)dioxol-5-yl-4-pyridin-2-yl-1H-imidazol-2-yl)benzamide] results in decreased expression of CADM4 mRNA (PMID 27188386)
- [NOG protein co-treated with Panobinostat co-treated with dorsomorphin co-treated with 4-(5-benzo(1,3)dioxol-5-yl-4-pyridin-2-yl-1H-imidazol-2-yl)benzamide] results in decreased expression of CADM4 mRNA (PMID 27188386)
- [NOG protein co-treated with trichostatin A co-treated with dorsomorphin co-treated with 4-(5-benzo(1,3)dioxol-5-yl-4-pyridin-2-yl-1H-imidazol-2-yl)benzamide] results in decreased expression of CADM4 mRNA (PMID 27188386)
- [NOG protein co-treated with Valproic Acid co-treated with dorsomorphin co-treated with 4-(5-benzo(1,3)dioxol-5-yl-4-pyridin-2-yl-1H-imidazol-2-yl)benzamide] results in decreased expression of CADM4 mRNA (PMID 27188386)
- [NOG protein co-treated with Valproic Acid co-treated with dorsomorphin co-treated with 4-(5-benzo(1,3)dioxol-5-yl-4-pyridin-2-yl-1H-imidazol-2-yl)benzamide] results in decreased expression of CADPS mRNA (PMID 27188386)
- [NOG protein co-treated with Vorinostat co-treated with dorsomorphin co-treated with 4-(5-benzo(1,3)dioxol-5-yl-4-pyridin-2-yl-1H-imidazol-2-yl)benzamide] results in increased expression of CADPS mRNA (PMID 27188386)
- [NOG protein co-treated with trichostatin A co-treated with dorsomorphin co-treated with 4-(5-benzo(1,3)dioxol-5-yl-4-pyridin-2-yl-1H-imidazol-2-yl)benzamide] results in decreased expression of CADPS2 mRNA (PMID 27188386)
- [NOG protein co-treated with entinostat co-treated with dorsomorphin co-treated with 4-(5-benzo(1,3)dioxol-5-yl-4-pyridin-2-yl-1H-imidazol-2-yl)benzamide] results in increased expression of CALB1 mRNA (PMID 27188386)
- [NOG protein co-treated with mercuric bromide co-treated with dorsomorphin co-treated with 4-(5-benzo(1,3)dioxol-5-yl-4-pyridin-2-yl-1H-imidazol-2-yl)benzamide] results in increased expression of CALB1 mRNA (PMID 27188386)
- [NOG protein co-treated with Phenylmercuric Acetate co-treated with dorsomorphin co-treated with 4-(5-benzo(1,3)dioxol-5-yl-4-pyridin-2-yl-1H-imidazol-2-yl)benzamide] results in increased expression of CALB1 mRNA (PMID 27188386)
- [NOG protein co-treated with Panobinostat co-treated with dorsomorphin co-treated with 4-(5-benzo(1,3)dioxol-5-yl-4-pyridin-2-yl-1H-imidazol-2-yl)benzamide] results in increased expression of CALB2 mRNA (PMID 27188386)
- [NOG protein co-treated with entinostat co-treated with dorsomorphin co-treated with 4-(5-benzo(1,3)dioxol-5-yl-4-pyridin-2-yl-1H-imidazol-2-yl)benzamide] results in increased expression of CALCA mRNA (PMID 27188386)
- [NOG protein co-treated with Panobinostat co-treated with dorsomorphin co-treated with 4-(5-benzo(1,3)dioxol-5-yl-4-pyridin-2-yl-1H-imidazol-2-yl)benzamide] results in increased expression of CALCA mRNA (PMID 27188386)
- [NOG protein co-treated with trichostatin A co-treated with dorsomorphin co-treated with 4-(5-benzo(1,3)dioxol-5-yl-4-pyridin-2-yl-1H-imidazol-2-yl)benzamide] results in increased expression of CALCA mRNA (PMID 27188386)
- [NOG protein co-treated with Valproic Acid co-treated with dorsomorphin co-treated with 4-(5-benzo(1,3)dioxol-5-yl-4-pyridin-2-yl-1H-imidazol-2-yl)benzamide] results in increased expression of CALCA mRNA (PMID 27188386)
- [NOG protein co-treated with Vorinostat co-treated with dorsomorphin co-treated with 4-(5-benzo(1,3)dioxol-5-yl-4-pyridin-2-yl-1H-imidazol-2-yl)benzamide] results in increased expression of CALCA mRNA (PMID 27188386)
- [NOG protein co-treated with Valproic Acid co-treated with dorsomorphin co-treated with 4-(5-benzo(1,3)dioxol-5-yl-4-pyridin-2-yl-1H-imidazol-2-yl)benzamide] results in increased expression of CALCB mRNA (PMID 27188386)
- [NOG protein co-treated with Vorinostat co-treated with dorsomorphin co-treated with 4-(5-benzo(1,3)dioxol-5-yl-4-pyridin-2-yl-1H-imidazol-2-yl)benzamide] results in increased expression of CALCB mRNA (PMID 27188386)
- [NOG protein co-treated with Valproic Acid co-treated with dorsomorphin co-treated with 4-(5-benzo(1,3)dioxol-5-yl-4-pyridin-2-yl-1H-imidazol-2-yl)benzamide] results in increased expression of CALCRL mRNA (PMID 27188386)
- [NOG protein co-treated with Vorinostat co-treated with dorsomorphin co-treated with 4-(5-benzo(1,3)dioxol-5-yl-4-pyridin-2-yl-1H-imidazol-2-yl)benzamide] results in increased expression of CALCRL mRNA (PMID 27188386)
- [NOG protein co-treated with methylmercuric chloride co-treated with dorsomorphin co-treated with 4-(5-benzo(1,3)dioxol-5-yl-4-pyridin-2-yl-1H-imidazol-2-yl)benzamide] results in increased expression of CALD1 mRNA (PMID 27188386)
- [NOG protein co-treated with Phenylmercuric Acetate co-treated with dorsomorphin co-treated with 4-(5-benzo(1,3)dioxol-5-yl-4-pyridin-2-yl-1H-imidazol-2-yl)benzamide] results in decreased expression of CALD1 mRNA (PMID 27188386)
- [NOG protein co-treated with Phenylmercuric Acetate co-treated with dorsomorphin co-treated with 4-(5-benzo(1,3)dioxol-5-yl-4-pyridin-2-yl-1H-imidazol-2-yl)benzamide] results in increased expression of CALD1 mRNA (PMID 27188386)
- [NOG protein co-treated with Valproic Acid co-treated with dorsomorphin co-treated with 4-(5-benzo(1,3)dioxol-5-yl-4-pyridin-2-yl-1H-imidazol-2-yl)benzamide] results in increased expression of CALD1 mRNA (PMID 27188386)
- [NOG protein co-treated with Phenylmercuric Acetate co-treated with dorsomorphin co-treated with 4-(5-benzo(1,3)dioxol-5-yl-4-pyridin-2-yl-1H-imidazol-2-yl)benzamide] results in increased expression of CALHM5 mRNA (PMID 27188386)
- [NOG protein co-treated with Valproic Acid co-treated with dorsomorphin co-treated with 4-(5-benzo(1,3)dioxol-5-yl-4-pyridin-2-yl-1H-imidazol-2-yl)benzamide] results in increased expression of CALHM5 mRNA (PMID 27188386)
- [NOG protein co-treated with Phenylmercuric Acetate co-treated with dorsomorphin co-treated with 4-(5-benzo(1,3)dioxol-5-yl-4-pyridin-2-yl-1H-imidazol-2-yl)benzamide] results in increased expression of CALHM6 mRNA (PMID 27188386)
- [NOG protein co-treated with Valproic Acid co-treated with dorsomorphin co-treated with 4-(5-benzo(1,3)dioxol-5-yl-4-pyridin-2-yl-1H-imidazol-2-yl)benzamide] results in increased expression of CALM1 mRNA (PMID 27188386)
- [NOG protein co-treated with belinostat co-treated with dorsomorphin co-treated with 4-(5-benzo(1,3)dioxol-5-yl-4-pyridin-2-yl-1H-imidazol-2-yl)benzamide] results in decreased expression of CALML4 mRNA (PMID 27188386)
- [NOG protein co-treated with entinostat co-treated with dorsomorphin co-treated with 4-(5-benzo(1,3)dioxol-5-yl-4-pyridin-2-yl-1H-imidazol-2-yl)benzamide] results in decreased expression of CALML4 mRNA (PMID 27188386)
- [NOG protein co-treated with Phenylmercuric Acetate co-treated with dorsomorphin co-treated with 4-(5-benzo(1,3)dioxol-5-yl-4-pyridin-2-yl-1H-imidazol-2-yl)benzamide] results in decreased expression of CALML4 mRNA (PMID 27188386)
- [NOG protein co-treated with Thimerosal co-treated with dorsomorphin co-treated with 4-(5-benzo(1,3)dioxol-5-yl-4-pyridin-2-yl-1H-imidazol-2-yl)benzamide] results in increased expression of CALML4 mRNA (PMID 27188386)
- [NOG protein co-treated with Valproic Acid co-treated with dorsomorphin co-treated with 4-(5-benzo(1,3)dioxol-5-yl-4-pyridin-2-yl-1H-imidazol-2-yl)benzamide] results in decreased expression of CALML4 mRNA (PMID 27188386)
- [NOG protein co-treated with p-Chloromercuribenzoic Acid co-treated with dorsomorphin co-treated with 4-(5-benzo(1,3)dioxol-5-yl-4-pyridin-2-yl-1H-imidazol-2-yl)benzamide] results in decreased expression of CALN1 mRNA (PMID 27188386)
- [NOG protein co-treated with Phenylmercuric Acetate co-treated with dorsomorphin co-treated with 4-(5-benzo(1,3)dioxol-5-yl-4-pyridin-2-yl-1H-imidazol-2-yl)benzamide] results in decreased expression of CALN1 mRNA (PMID 27188386)
- [LDN 193189 co-treated with 4-(5-benzo(1,3)dioxol-5-yl-4-pyridin-2-yl-1H-imidazol-2-yl)benzamide co-treated with FGF2 protein] results in decreased expression of CALR protein (PMID 37664457)
- [NOG protein co-treated with Phenylmercuric Acetate co-treated with dorsomorphin co-treated with 4-(5-benzo(1,3)dioxol-5-yl-4-pyridin-2-yl-1H-imidazol-2-yl)benzamide] results in decreased expression of CAMK1D mRNA (PMID 27188386)
- [NOG protein co-treated with trichostatin A co-treated with dorsomorphin co-treated with 4-(5-benzo(1,3)dioxol-5-yl-4-pyridin-2-yl-1H-imidazol-2-yl)benzamide] results in decreased expression of CAMK1D mRNA (PMID 27188386)
- [NOG protein co-treated with Valproic Acid co-treated with dorsomorphin co-treated with 4-(5-benzo(1,3)dioxol-5-yl-4-pyridin-2-yl-1H-imidazol-2-yl)benzamide] results in decreased expression of CAMK1D mRNA (PMID 27188386)
- [LDN 193189 co-treated with 4-(5-benzo(1,3)dioxol-5-yl-4-pyridin-2-yl-1H-imidazol-2-yl)benzamide co-treated with EGF protein co-treated with FGF2 protein] results in increased expression of CAMK2B mRNA (PMID 34480604)
- [NOG protein co-treated with mercuric bromide co-treated with dorsomorphin co-treated with 4-(5-benzo(1,3)dioxol-5-yl-4-pyridin-2-yl-1H-imidazol-2-yl)benzamide] results in increased expression of CAMK2D mRNA (PMID 27188386)
- [NOG protein co-treated with methylmercuric chloride co-treated with dorsomorphin co-treated with 4-(5-benzo(1,3)dioxol-5-yl-4-pyridin-2-yl-1H-imidazol-2-yl)benzamide] results in increased expression of CAMK2D mRNA (PMID 27188386)
- [NOG protein co-treated with p-Chloromercuribenzoic Acid co-treated with dorsomorphin co-treated with 4-(5-benzo(1,3)dioxol-5-yl-4-pyridin-2-yl-1H-imidazol-2-yl)benzamide] results in increased expression of CAMK2D mRNA (PMID 27188386)
- [NOG protein co-treated with Phenylmercuric Acetate co-treated with dorsomorphin co-treated with 4-(5-benzo(1,3)dioxol-5-yl-4-pyridin-2-yl-1H-imidazol-2-yl)benzamide] results in increased expression of CAMK2D mRNA (PMID 27188386)
- [NOG protein co-treated with Vorinostat co-treated with dorsomorphin co-treated with 4-(5-benzo(1,3)dioxol-5-yl-4-pyridin-2-yl-1H-imidazol-2-yl)benzamide] results in decreased expression of CAMK2G mRNA (PMID 27188386)
- [NOG protein co-treated with entinostat co-treated with dorsomorphin co-treated with 4-(5-benzo(1,3)dioxol-5-yl-4-pyridin-2-yl-1H-imidazol-2-yl)benzamide] results in decreased expression of CAMK2N1 mRNA (PMID 27188386)
- [NOG protein co-treated with mercuric bromide co-treated with dorsomorphin co-treated with 4-(5-benzo(1,3)dioxol-5-yl-4-pyridin-2-yl-1H-imidazol-2-yl)benzamide] results in decreased expression of CAMK2N1 mRNA (PMID 27188386)
- [NOG protein co-treated with p-Chloromercuribenzoic Acid co-treated with dorsomorphin co-treated with 4-(5-benzo(1,3)dioxol-5-yl-4-pyridin-2-yl-1H-imidazol-2-yl)benzamide] results in decreased expression of CAMK2N1 mRNA (PMID 27188386)
- [NOG protein co-treated with Phenylmercuric Acetate co-treated with dorsomorphin co-treated with 4-(5-benzo(1,3)dioxol-5-yl-4-pyridin-2-yl-1H-imidazol-2-yl)benzamide] results in decreased expression of CAMK2N1 mRNA (PMID 27188386)
- [NOG protein co-treated with trichostatin A co-treated with dorsomorphin co-treated with 4-(5-benzo(1,3)dioxol-5-yl-4-pyridin-2-yl-1H-imidazol-2-yl)benzamide] results in decreased expression of CAMK2N1 mRNA (PMID 27188386)
- [NOG protein co-treated with Valproic Acid co-treated with dorsomorphin co-treated with 4-(5-benzo(1,3)dioxol-5-yl-4-pyridin-2-yl-1H-imidazol-2-yl)benzamide] results in decreased expression of CAMK2N1 mRNA (PMID 27188386)
- [NOG protein co-treated with Phenylmercuric Acetate co-treated with dorsomorphin co-treated with 4-(5-benzo(1,3)dioxol-5-yl-4-pyridin-2-yl-1H-imidazol-2-yl)benzamide] results in decreased expression of CAMK2N2 mRNA (PMID 27188386)
- [NOG protein co-treated with Valproic Acid co-treated with dorsomorphin co-treated with 4-(5-benzo(1,3)dioxol-5-yl-4-pyridin-2-yl-1H-imidazol-2-yl)benzamide] results in increased expression of CAMK2N2 mRNA (PMID 27188386)
- [NOG protein co-treated with trichostatin A co-treated with dorsomorphin co-treated with 4-(5-benzo(1,3)dioxol-5-yl-4-pyridin-2-yl-1H-imidazol-2-yl)benzamide] results in decreased expression of CAMK4 mRNA (PMID 27188386)
- [NOG protein co-treated with Phenylmercuric Acetate co-treated with dorsomorphin co-treated with 4-(5-benzo(1,3)dioxol-5-yl-4-pyridin-2-yl-1H-imidazol-2-yl)benzamide] results in decreased expression of CAMKMT mRNA (PMID 27188386)
- [NOG protein co-treated with Phenylmercuric Acetate co-treated with dorsomorphin co-treated with 4-(5-benzo(1,3)dioxol-5-yl-4-pyridin-2-yl-1H-imidazol-2-yl)benzamide] results in decreased expression of CAMKV mRNA (PMID 27188386)
- [NOG protein co-treated with Valproic Acid co-treated with dorsomorphin co-treated with 4-(5-benzo(1,3)dioxol-5-yl-4-pyridin-2-yl-1H-imidazol-2-yl)benzamide] results in decreased expression of CAMSAP1 mRNA (PMID 27188386)
- [LDN 193189 co-treated with 4-(5-benzo(1,3)dioxol-5-yl-4-pyridin-2-yl-1H-imidazol-2-yl)benzamide co-treated with FGF2 protein] results in increased expression of CAND1 protein (PMID 37664457)
- [NOG protein co-treated with Phenylmercuric Acetate co-treated with dorsomorphin co-treated with 4-(5-benzo(1,3)dioxol-5-yl-4-pyridin-2-yl-1H-imidazol-2-yl)benzamide] results in decreased expression of CAND2 mRNA (PMID 27188386)
- [LDN 193189 co-treated with 4-(5-benzo(1,3)dioxol-5-yl-4-pyridin-2-yl-1H-imidazol-2-yl)benzamide co-treated with FGF2 protein] results in increased expression of CANX protein (PMID 37664457)
- [LDN 193189 co-treated with 4-(5-benzo(1,3)dioxol-5-yl-4-pyridin-2-yl-1H-imidazol-2-yl)benzamide co-treated with FGF2 protein] results in decreased expression of CAP1 protein (PMID 37664457)
